Pathway figure: Model depicting the role of E2F1 in Salmonella infection and dissemination to bystander cells
Paper: Reprogramming of microRNA expression via E2F1 downregulation promotes Salmonella infection both in infected and bystander cells. Carmen Aguilar, et al. Nat Commun. 2021;12:3392. PMC8184997, F7
Possible Homo sapiens genes, matched automatically to the figure's text: HMGB1, IK, DYRK3, MAPK8, MAPK9, MAPK10, E2F1, UBE2L3, AGER, MOK

Caption: Salmonella internalization activates the ER-stress response (1), specifically the IRE1 branch, which activates the JNK MAPK pathway (2) leading to E2F1 downregulation (3) and a consequent decrease in expression of a significant number of miRNAs (4). Given that many of these miRNAs were shown to counteract infection, the net outcome of miRNA regulation is an increase of Salmonella intracellular replication (5). Infection of cells by Salmonella leads to increased secretion of proteins to the extracellular milieu (several of which are related to the ER-stress response), including HMGB1 (6). HMGB1 binds to the RAGE receptor at the surface of bystander cells (7), triggering an IRE1-mediated ER-stress response in bystander cells (8). This, in turn, activates the JNK pathway (9) resulting in a decrease of E2F1 expression in bystander cells (10). Echoing the effect in infected cells, E2F1 downregulation decreases the expression of numerous miRNAs (11), with a net effect of priming these cells for Salmonella infection, by favoring bacterial binding to bystander cells, as well as by promoting bacterial internalization and intracellular replication (12).
